Chorismate biosynthesis in Alteromonas mediterranea (strain DSM 17117 / CIP 110805 / LMG 28347 / Deep ecotype)

Class: Metabolic intermediate biosynthesis

Sub-pathway: chorismate from D-erythrose 4-phosphate and phosphoenolpyruvate
Step 4 of 7: Shikimate dehydrogenase (NADP(+)), gene aroE (MADE_1000150), UniProt B4S253, EC 1.1.1.25
  shikimate + NADP(+) = 3-dehydroshikimate + NADPH + H(+) [RHEA:17737]
  Function: Involved in the biosynthesis of the chorismate, which leads to the biosynthesis of aromatic amino acids. Catalyzes the reversible NADPH linked reduction of 3-dehydroshikimate (DHSA) to yield shikimate (SA).
  Evidence for the pathway: by sequence model
Step 5 of 7: Shikimate kinase, gene aroK (MADE_1002565), UniProt B4S0F6, EC 2.7.1.71
  shikimate + ATP = 3-phosphoshikimate + ADP + H(+) [RHEA:13121]
  Cofactors: Mg(2+)
  Location: Cytoplasm
  Function: Catalyzes the specific phosphorylation of the 3-hydroxyl group of shikimic acid using ATP as a cosubstrate.
  Evidence for the pathway: by sequence model
Step 7 of 7: Chorismate synthase, gene aroC (MADE_1006530), UniProt B4RU03, EC 4.2.3.5
  5-O-(1-carboxyvinyl)-3-phosphoshikimate = chorismate + phosphate [RHEA:21020]
  Cofactors: FMNH2
  Evidence for the pathway: by sequence model
